Pathway figure: Protomural role of tumor-associated macrophages (TAM)
Paper: Endometriosis and Ovarian Cancer: A Review of Clinical, Pathologic, and Molecular Aspects. Jian-Jun Wei, et al. Int J Gynecol Pathol. ;30(6):553-568. PMC4130217, F4
Automatic matches of the figure's words to Homo sapiens gene names (unchecked): TAM, CTNNB1, EGF, MIF, CCL18

Caption: Protomural role of tumor-associated macrophages (TAM). Endometriosis favors Th2 cell production and M2 polarization, which lead to an increase in TAM. Through the Wnt/β-catenin signaling pathway and other unknown pathways, TAM promotes tumorigenesis. Mechanisms include suppression of the adaptive immune response by the release of chemokines such as CCL-8 that recruit T-cell subsets devoid of cytotoxic ability (eg, Th2, T reg), which in turn release immunosuppressive mediators including interleukin (IL)-10 and transforming growth factor (TGF)-β. TAM signaling also promotes angiogenesis through production of epithelial growth factor, TGF-β, and chemokines, and stimulates tumor cell growth and survival factors such as NF-κB, migration inhibitory factor (MIF), and IL-1. TAM also plays a role in degradation of extracellular matrix and tissue remodeling activity through expression and release of matrix metallopeptidases 2 and 9 (MMPs) and urokinase plasminogen activator (UPA), which digest tumor basement membrane and facilitate metastasis.
